Relations of Homo sapiens SLC27A5 in Comparative Toxicogenomics Database, through Pathway Commons
This database curates links between chemicals and genes. Its gene-to-gene pairs are inferred by rule, often only because both genes are linked to the same chemical, so the cited papers may not show a direct effect.

SLC27A5 catalyses a step that follows the step catalysed by FASN [PMID 2669958, 7567999, 10479480, 10749848, 11756679, 11980911 and 8 more].
SLC27A5 catalyses a step that precedes the step catalysed by AGT [PMID 16003179, 22531947]; LPL [PMID 15910848, 22531947]; PPARD [PMID 22531947, 29289645].
SLC27A5 changes the state of GHRL [PMID 15998659, 22531947]; PPY [PMID 15998659, 22531947]; PYY [PMID 15998659, 22531947].
SLC27A5 controls production of triglyceride [PMID 22531947].
SLC27A5 is affected by CGP 52608 [PMID 28238834]; Copper [PMID 20971185]; L-methionine [PMID 25712622]; LY294002 [PMID 25712622]; Lasiocarpine [PMID 32234424]; N-Nitrosopyrrolidine [PMID 32234424]; O-methyleugenol [PMID 32234424]; Zinc deficiency [PMID 22171008]; aflatoxin B1 [PMID 20106945, 30157460]; all-trans-retinoic acid [PMID 33167477]; benzo[a]pyrene [PMID 20106945, 32234424]; berberine [PMID 28038998]; chenodeoxycholic acid [PMID 22531947]; cholic acid [PMID 22531947]; choline [PMID 25712622]; cisplatin [PMID 27392435]; copper(II) sulfate [PMID 19549813]; cyclosporin A [PMID 20106945, 25562108]; deoxycholic acid [PMID 22531947]; dicrotophos [PMID 28302478]; ethyl methanesulfonate [PMID 23649840]; formaldehyde [PMID 23649840]; methyl methanesulfonate [PMID 23649840]; mifepristone [PMID 17584828]; obeticholic acid [PMID 27939613].
SLC27A5 is affected by olanzapine [PMID 31437515]; paracetamol [PMID 29067470, 29246445]; perfluorooctanoic acid [PMID 37302725]; quercetin [PMID 25712622]; rifampicin [PMID 27199754]; sodium arsenite [PMID 29301061, 37682722]; ursodeoxycholic acid [PMID 22531947]; valproic acid [PMID 25979313, 29154799, 35594946].
SLC27A5 is in a complex with RORA.